Sesquiterpene biosynthesis in Artemisia annua (Sweet wormwood)

Class: Sesquiterpene biosynthesis

Member: Alcohol dehydrogenase 1, gene ADH1, UniProt A0A2U1Q018, EC 1.1.1.-
  (+)-artemisinic alcohol + NAD(+) => (+)-artemisinic aldehyde + NADH + H(+) [RHEA:60712] PMID:23575629
  Cofactors: Zn(2+)
  Location: Nucleus. Cytoplasm, cytosol
  Function: Involved in the biosynthesis of the antimalarial endoperoxide artemisinin (PubMed:23575629, PubMed:27488942). Catalyzes the conversion of artemisinic alcohol into artemisinic aldehyde (PubMed:23575629).
  Evidence for the pathway: curator inference (PMID:30468448)
Member: Aldehyde dehydrogenase 1, gene ALDH1, UniProt C5I9X1, EC 1.2.1.-
  (+)-artemisinic aldehyde + NADP(+) + H2O => (+)-artemisinate + NADPH + 2 H(+) [RHEA:60680]
  (11R)-dihydroartemisinic aldehyde + NADP(+) + H2O => (11R)-dihydroartemisinate + NADPH + 2 H(+) [RHEA:60684]
  (11R)-dihydroartemisinic aldehyde + NAD(+) + H2O => (11R)-dihydroartemisinate + NADH + 2 H(+) [RHEA:60688]
  octanal + NADP(+) + H2O => octanoate + NADPH + 2 H(+) [RHEA:59904]
  (E)-non-2-enal + NADP(+) + H2O => (E)-non-2-enoate + NADPH + 2 H(+) [RHEA:60692]
  Location: Cytoplasm, cytosol
  Evidence for the pathway: curator inference (PMID:30468448)
Member: Amorpha-4,11-diene synthase, gene AMS1, UniProt Q9AR04, EC 4.2.3.24
  (2E,6E)-farnesyl diphosphate => (+)-amorpha-4,11-diene + diphosphate [RHEA:18325] PMID:11032404, PMID:11185551, PMID:11289612
  Cofactors: Mg(2+), Mn(2+)
  Location: Cytoplasm
  Evidence for the pathway: curator inference (PMID:30468448)
Member: Amorpha-4,11-diene 12-monooxygenase, gene CYP71AV1, UniProt Q1PS23, EC 1.14.14.114
  (+)-amorpha-4,11-diene + 3 reduced [NADPH--hemoprotein reductase] + 3 O2 => (+)-artemisinate + 3 oxidized [NADPH--hemoprotein reductase] + 4 H2O + 4 H(+) [RHEA:32999] PMID:16458889, PMID:16612385, PMID:23246612
  Cofactors: heme
  Location: Endoplasmic reticulum membrane; Single-pass type II membrane protein
  Evidence for the pathway: curator inference (PMID:30468448)
Member: Artemisinic aldehyde Delta(11(13)) reductase, gene DBR2, UniProt C5H429, EC 1.3.1.92
  (+)-artemisinic aldehyde + NADPH + H(+) => (11R)-dihydroartemisinic aldehyde + NADP(+) [RHEA:32883] PMID:18495659
  Cofactors: FMN
  Location: Cytoplasm, cytosol
  Evidence for the pathway: curator inference (PMID:30468448)
Member: Farnesyl pyrophosphate synthase, gene FPS1, UniProt P49350, EC 2.5.1.10, 2.5.1.1
  isopentenyl diphosphate + dimethylallyl diphosphate => (2E)-geranyl diphosphate + diphosphate [RHEA:22408] PMID:8682304
  isopentenyl diphosphate + (2E)-geranyl diphosphate => (2E,6E)-farnesyl diphosphate + diphosphate [RHEA:19361] PMID:8682304
  Cofactors: Mg(2+)
  Location: Cytoplasm. Nucleus
  Function: Involved in the biosynthesis of the antimalarial endoperoxide artemisinin (PubMed:10814821, PubMed:24689216, PubMed:27488942, Ref.7, Ref.9). Catalyzes the sequential condensation of isopentenyl pyrophosphate with the allylic pyrophosphates, dimethylallyl pyrophosphate, and then with the resultant geranylpyrophosphate to the ultimate product farnesyl pyrophosphate (PubMed:8682304). Promotes anti-malarial and antimicrobial (toward Gram-positive bacteria B.subtilis and S.aureus) activities of plant crude extract probably by triggering artemisinin levels (PubMed:24689216).
  Evidence for the pathway: curator inference (PMID:30468448)
